Organism: Homo sapiens

Regulation collected from pathway and interaction resources:
E2F4 (Transcription factor E2F4) regulates transcription of [this gene product] [HOCOMOCO, HTRIdb, JASPAR, PAZAR, DoRothEA confidence C; PMID 17531812]

Intercellular roles and location: intracellular

Target: USP38
Identifier: Q8NB14
Protein name: Ubiquitin carboxyl-terminal hydrolase 38